lathyrine biosynthesis

Organisms with evidence: not recorded in this copy
Source: MetaCyc

Identifier: PWY-1
Pathway class: Non-Protein Amino Acid Biosynthesis
Expected taxonomic range: Fabaceae
Expected taxonomic range: Fabaceae

Reactions in order:
1. uracil => 2-hydroxy-4-carboxypyrimidine (RXN-5)
   no enzyme is linked to this step in the database
2. 2-hydroxy-4-carboxypyrimidine => 2-amino-4-carboxypyrimidine (RXN-6)
   no enzyme is linked to this step in the database
3. H+ + 2-amino-4-carboxypyrimidine + L-serine => lathyrine + CO2 + H2O (RXN-7)
   enzyme: lathyrine synthase, gene not recorded; cofactors: biotin, pyridoxal 5'-phosphate; inhibited by avidin
